ATP + Bisucaberin B <=> AMP + Diphosphate + Bisucaberin
KEGG reaction R13319

[Equation]
ATP + Bisucaberin B <=> AMP + Diphosphate + Bisucaberin

[Compounds]
* ATP (C00002, C10H16N5O13P3)
* Diphosphate (C00013, H4P2O7)
* AMP (C00020, C10H14N5O7P)
* Bisucaberin B (C22916, C18H34N4O7)
* Bisucaberin (C22917, C18H32N4O6)

[Pathways]
* Biosynthesis of various siderophores (map00975)

[Enzymes]
* bisucaberin synthase (EC 6.3.2.64)

[Orthologs]
* bisucaberin synthase / N-hydroxy-cadaverine acylase (bibC, K28685)

[Comment]
* the second step of two-step reaction (see R13320, R13318+R13319)
